Reactions recorded in ECMDB (Escherichia coli K-12 MG1655)

Naphthalene epoxide + Glutathione + (1R,2S)-Naphthalene 1,2-oxide => (1R)-Glutathionyl-(2R)-hydroxy-1,2-dihydronaphthalene (PW_R005206)
Naphthalene epoxide + Glutathione + (1R,2S)-Naphthalene 1,2-oxide => (1R)-Hydroxy-(2R)-glutathionyl-1,2-dihydronaphthalene (PW_R005207)
Glutathione + Naphthalene epoxide + (1R,2S)-Naphthalene 1,2-oxide => (1S)-Hydroxy-(2S)-glutathionyl-1,2-dihydronaphthalene (PW_R005246)
isochorismate + Oxoglutaric acid + Hydrogen ion + Isochorismate => Carbon dioxide + 2-Succinyl-5-enolpyruvyl-6-hydroxy-3-cyclohexene-1-carboxylate (PW_R005214)
2-Succinyl-5-enolpyruvyl-6-hydroxy-3-cyclohexene-1-carboxylate => (1R,6R)-6-hydroxy-2-succinylcyclohexa-2,4-diene-1-carboxylate + Pyruvic acid + (1R,6R)-6-Hydroxy-2-succinylcyclohexa-2,4-diene-1-carboxylate (PW_R005216)
(1R,6R)-6-hydroxy-2-succinylcyclohexa-2,4-diene-1-carboxylate + (1R,6R)-6-Hydroxy-2-succinylcyclohexa-2,4-diene-1-carboxylate => 2-succinylbenzoate + Water + 2-Succinylbenzoate (PW_R005217)
2-succinylbenzoate + Coenzyme A + Adenosine triphosphate + 2-Succinylbenzoate => 2-Succinylbenzoyl-CoA + Pyrophosphate + Adenosine monophosphate (PW_R005221)
6,7-Dihydropteridine + 3 Hydrogen ion + NADPH <=> NADP + Tetrahydropteridine (PMID 21988831)
2-Succinylbenzoyl-CoA + Hydrogen ion => Water + 1,4-dihydroxy-2-naphthoyl-CoA + 1,4-Dihydroxy-2-naphthoyl-CoA (PW_R005226)
1,4-dihydroxy-2-naphthoyl-CoA + Water + 1,4-Dihydroxy-2-naphthoyl-CoA => Coenzyme A + Hydrogen ion + 1,4-dihydroxy-2-naphthoate (PW_R005231)
1,4-dihydroxy-2-naphthoate + Hydrogen ion + Farnesylfarnesylgeranyl-PP + 1,4-Dihydroxy-2-naphthoyl-CoA => Carbon dioxide + Pyrophosphate + 2-Demethylmenaquinol 8 (PW_R005235)
Octaprenyl diphosphate + 1,4-dihydroxy-2-naphthoate + Hydrogen ion + 1,4-Dihydroxy-2-naphthoyl-CoA => Carbon dioxide + Pyrophosphate + 2-Demethylmenaquinol 8 (PW_R005237)
Adenosine triphosphate + 2,3-Dihydroxybenzoic acid <=> (2,3-Dihydroxybenzoyl)adenylic acid + Pyrophosphate (PW_R005260)
L-Arginine + Adenosine triphosphate + Water => L-Arginine + Adenosine diphosphate + Phosphate + Hydrogen ion + ADP (PW_RCT000101)
L-Glutamic acid + Adenosine triphosphate + Water + L-Glutamate => Adenosine diphosphate + Phosphate + Hydrogen ion + L-Glutamic acid + ADP (PW_RCT000102)
L-Leucine + Adenosine triphosphate + Water => L-Leucine + Adenosine diphosphate + Phosphate + Hydrogen ion + ADP (PW_RCT000103)
L-Valine + Adenosine triphosphate + Water => L-Valine + Adenosine diphosphate + Pyrophosphate + Hydrogen ion + ADP (PW_RCT000104)
3 (2,3-Dihydroxybenzoyl)adenylic acid + 3 L-Seryl-AMP => 6 Adenosine monophosphate + Enterochelin + 9 Hydrogen ion (PMID 21988831)
L-Isoleucine + Adenosine triphosphate + Water => L-Isoleucine + Adenosine diphosphate + Phosphate + Hydrogen ion + ADP (PW_RCT000106)
L-Glutamine + Adenosine triphosphate + Water => Adenosine diphosphate + Phosphate + Hydrogen ion + L-Glutamine + ADP (PW_RCT000107)
L-Aspartic acid + Adenosine triphosphate + Water => Adenosine diphosphate + Phosphate + Hydrogen ion + L-Aspartic acid + ADP (PW_RCT000108)
L-Histidine + Adenosine triphosphate + Water => Adenosine diphosphate + Phosphate + Hydrogen ion + L-Histidine + ADP (PW_RCT000109)
L-Lysine + Adenosine triphosphate + Water => Adenosine diphosphate + Phosphate + Hydrogen ion + L-Lysine + ADP (PW_RCT000110)
L-Methionine + Adenosine triphosphate + Water => Adenosine diphosphate + Phosphate + Hydrogen ion + L-Methionine + ADP (PW_RCT000111)
L-Proline + Adenosine triphosphate + Water => L-Proline + Adenosine diphosphate + Phosphate + Hydrogen ion + ADP (PW_RCT000112)
Galactitol + HPr - phosphorylated => Galactose 1-phosphate + HPr (PW_RCT000113)
D-allopyranose + HPr - phosphorylated => α-D-mannose 6-phosphate + HPr (PW_RCT000114)
D-allopyranose + Adenosine triphosphate + Water => D-allopyranose + Adenosine diphosphate + Hydrogen ion + Phosphate + ADP (PW_RCT000115)
Enterochelin + 3 Water => 3 2,3-Dihydroxybenzoylserine + 3 Hydrogen ion (PMID 21988831)
Lipid A-core + Adenosine triphosphate + Water => Adenosine diphosphate + Phosphate + Hydrogen ion + Lipid A-core + ADP (PW_RCT000116)
(2R,4S)-2-methyl-2,3,3,4-tetrahydroxytetrahydrofuran + Phosphoribosyl-ATP + Water + (2R,4S)-2-Methyl-2,3,3,4-tetrahydroxytetrahydrofuran => (2R,4S)-2-methyl-2,3,3,4-tetrahydroxytetrahydrofuran + Adenosine diphosphate + Hydrogen ion + Pyrophosphate + ADP (PW_RCT000124)
L-Methionine + Adenosine triphosphate + Water => Adenosine diphosphate + Pyrophosphate + Hydrogen ion + L-Methionine + ADP (PW_RCT000125)
HPr - phosphorylated + MurNAc => HPr + MurNAc-6-P (PW_RCT000126)
N-Acetyl-D-glucosamine + HPr - phosphorylated + N-Acetylglucosamine => N-Acetyl-D-Glucosamine 6-Phosphate + HPr (PW_RCT000127)
Erythrose => D-Erythrose 4-phosphate + CL(17:0cycw7c/16:1(9Z)/17:0cycw7c/19:0cycv8c) + CL(17:0cycw7c/16:0/17:0cycw7c/16:1(9Z)) (PW_RCT000130)
Glucosamine + HPr - phosphorylated => Glucosamine 6-phosphate + HPr (PW_RCT000131)
alpha-D-Glucose + HPr - phosphorylated => α-D-glucose 6-phosphate + HPr + Mannose 6-phosphate (PW_RCT000133)
Ascorbic acid + HPr - phosphorylated => L-ascorbate 6-phosphate + HPr + L-Ascorbate 6-phosphate (PW_RCT000136)
Ferric enterobactin + 3 Water => 3 2,3-Dihydroxybenzoylserine + Fe3+ + 3 Hydrogen ion (PMID 21988831)
Beta-D-Glucose + HPr - phosphorylated + b-D-Glucose => beta-D-Glucose 6-phosphate + HPr (PW_RCT000138)
β-D-fructofuranose + PtsI - his 189 phosphorylated + D-Fructose => β-D-fructofuranose 1-phosphate + PTS enzyme I (PW_RCT000139)
2 Ubiquinol-1 + Oxygen + 4 Hydrogen ion => 2 Ubiquinone-1 + 2 Water + 4 Hydrogen ion (PW_RCT000140)
Oxygen + 8 Hydrogen ion + 2 Ubiquinol-1 => 2 Water + 8 Hydrogen ion + 2 Ubiquinone-1 (PW_RCT000142)
NADH + 5 Hydrogen ion + Ubiquinone-1 => Hydrogen ion + NAD + Ubiquinol-1 (PW_RCT000143)
β-D-fructofuranose + HPr - phosphorylated + D-Fructose => D-tagatofuranose 6-phosphate + HPr (PW_RCT000144)
Adenosine triphosphate + Water + Sulfate => Adenosine diphosphate + Phosphate + Hydrogen ion + Sulfate + ADP (PW_RCT000145)
Alkyl Sulfate + Adenosine triphosphate + Water => Adenosine diphosphate + Phosphate + Hydrogen ion + Alkyl Sulfate + ADP (PW_RCT000146)
Adenosine triphosphate + Hydrogen ion + L-Serine <=> Pyrophosphate + L-Seryl-AMP (PMID 22102590, 21988831)
Adenosine triphosphate + Water + Butanesulfonate => Adenosine diphosphate + Phosphate + Hydrogen ion + Butanesulfonate + ADP (PW_RCT000147)
Adenosine triphosphate + Water + 3-(N-morpholino)propanesulfonate => Phosphate + Hydrogen ion + Adenosine diphosphate + 3-(N-morpholino)propanesulfonate + ADP (PW_RCT000148)
Adenosine triphosphate + Water + ethanesulfonate => Hydrogen ion + Phosphate + Adenosine diphosphate + ethanesulfonate + ADP (PW_RCT000149)
Adenosine triphosphate + Water + isethionate => Adenosine diphosphate + Hydrogen ion + Phosphate + isethionate + ADP (PW_RCT000150)
Adenosine triphosphate + Water + methanesulfonate + Methanesulfonate => Adenosine diphosphate + Phosphate + Hydrogen ion + methanesulfonate + ADP (PW_RCT000151)
D-Glucose + [PTS enzyme I]-Nπ-phospho-L-histidine => β-D-glucose 1-phosphate + [PTS enzyme I]-L-histidine (PW_RCT000152)
α,α-trehalose + HPr - phosphorylated => Trehalose 6-phosphate + HPr (PW_RCT000153)
Maltotetraose + Adenosine triphosphate + Water => Maltotetraose + Phosphate + Hydrogen ion + Adenosine diphosphate + ADP (PW_RCT000154)
Maltotriose + Adenosine triphosphate + Water => Adenosine diphosphate + Phosphate + Hydrogen ion + Maltotriose + ADP (PW_RCT000155)
D-Maltose + Adenosine triphosphate + Water => D-Maltose + Phosphate + Hydrogen ion + Adenosine diphosphate + ADP (PW_RCT000156)
D-Fructose + HPr - phosphorylated => HPr + Fructose 6-phosphate (PW_RCT000164)
Adenosine triphosphate + Water + DL-O-Phosphoserine => Hydrogen ion + Phosphate + Adenosine diphosphate + DL-O-Phosphoserine + ADP (PW_RCT000165)